# GOT2
Organism: Homo sapiens
Protein name: Aspartate aminotransferase, mitochondrial

Ligands in cell-cell communication lists:
Vitamin D3: listed by MEBOCOST; metabolite transporter